The DRP1-Zip1 Interaction Initiates a Mitochondrial Quality Control Surveillance Program
Think We Understand the Role of DRP1 in Mitochondrial Biology? Zinc Again!. Jerry Edward Chipuk. Mol Cell. 2019 Jan 17;73(2):197-198. PMC6475918, F1

(A) DRP1 re-localizes from the cytosol to the OMM by binding to a docking protein, MFF. Once at the OMM, DRP1 associates with Zip1, which promotes the entry of Zn2+ into the matrix via a MCU-dependent manner. The mechanism by which DRP1 activates Zip1 to stimulate MCU activity remains unclear. There are two proposed outcomes from this pathway (B and C).(B) Upon Zn2+ entry into mitochondria, components of the electron transport chain are inhibited, resulting in decreased ΔΨM. Normal mitochondrial function (e.g., responsive changes to nuclear-mitochondrial signaling to re-establish ΔΨM) allows for the rapid recovery of ΔΨM and protection against mitophagy.(C) Alternatively, Zn2+-induced inhibition of ΔΨM is not repaired, and the mitochondrion is destined for mitophagy. This mechanism may identify distinct organelles or regions of the mitochondrial network that fail to recover from bioenergetic stress due to aberrations in mitochondrial gene expression, coordinated nuclear-mitochondrial signaling, or compromised electron transport chain assembly.
